METRN (Homo sapiens): relations recorded in Comparative Toxicogenomics Database
Pathway Commons computed the links between genes from records about chemicals. Many just mean that two genes share a chemical or a treatment in the cited papers.

METRN has its expression controlled by DLGAP1-AS2 [PMID 33656867]; NOG [PMID 27188386].
METRN is affected by 4-\{[(5,5,8,8-tetramethyl-5,6,7,8-tetrahydronaphthalen-2-yl)carbonyl]amino\}benzoic acid [PMID 16982809]; N(alpha)-methyl-L-tryptophan [PMID 31054353]; Rosiglitazone [PMID 16982809]; acrylamide [PMID 32763439]; all-trans-retinoic acid [PMID 23724009]; antimycin A [PMID 33512557]; benzo[a]pyrene [PMID 27901495]; bleomycin A5 [PMID 21040473]; cadmium atom [PMID 35301059]; cisplatin [PMID 27392435]; copper(II) sulfate [PMID 19549813]; cyclosporin A [PMID 20106945]; deguelin [PMID 33512557]; dicrotophos [PMID 28302478]; dorsomorphin [PMID 27188386]; entinostat [PMID 26272509, 27188386]; exemestane [PMID 17254854]; formaldehyde [PMID 23649840]; methyl methanesulfonate [PMID 23649840]; sodium arsenite [PMID 34032870]; sunitinib [PMID 31533062]; tebufenpyrad [PMID 33512557]; thifluzamide [PMID 33512557]; valproic acid [PMID 19101580, 23179753, 25979313, 26072468, 29154799].